N-acetylglucosamine degradation II (MetaCyc pathway)

4 reactions in ModelSEED biochemistry, ordered through shared intermediates.

1. ATP + N-Acetyl-beta-D-glucosamine <=> ADP + H+ + N-Acetyl-D-glucosamine 6-phosphate
  ATP:N-acetyl-D-glucosamine 6-phosphotransferase, rxn15155; EC 2.7.1.59; dG'0 -2.5 +/- 0.6 kcal/mol (eQuilibrator)
2. H2O + N-Acetyl-D-glucosamine 6-phosphate <=> Acetate + D-Glucosamine phosphate
  N-Acetyl-D-glucosamine-6-phosphate amidohydrolase, rxn01484; EC 3.5.1.25
3. H2O + D-Glucosamine phosphate <=> NH3 + beta-D-Fructose 6-phosphate
  D-glucosamine-6-phosphate aminohydrolase (ketol isomerizing), rxn15061; EC 3.5.99.6; dG'0 1.2 +/- 0.0 kcal/mol (openTECR)
4. H2O + alpha-D-glucosamine 6-phosphate <=> NH3 + beta-D-Fructose 6-phosphate
  unnamed reaction, rxn40734; EC 3.5.99.6; dG'0 1.2 +/- 0.0 kcal/mol (openTECR)

Classes: Chitin Degradation; Amine and Polyamine Degradation; Polysaccharide Degradation; Polymeric Compound Degradation; Sugar Derivative Degradation; Carbohydrate Degradation; Secondary Metabolite Degradation; Degradation/Utilization/Assimilation

Contained in: chitin derivatives degradation

Contains: N-acetylglucosamine degradation I